phosphoserine phosphatase
EC 3.1.3.3
Class: Hydrolases > Acting on ester bonds > Phosphoric-monoester hydrolases
Systematic name: O-phosphoserine phosphohydrolase

Reaction:
  O-phospho-L(or D)-serine + H2O = L(or D)-serine + phosphate

Reactions in KEGG:
  O-Phospho-L-serine + H2O <=> L-Serine + Orthophosphate (R00582)
  O-Phospho-D-serine + H2O <=> D-Serine + Orthophosphate (R02853)

Substrates:
  O-phospho-L-serine; O-phospho-D-serine; H2O

Products:
  L-serine; D-serine; phosphate

Pathways:
  Glycine, serine and threonine metabolism (map00260)
  Methane metabolism (map00680)
  Metabolic pathways (map01100)
  Biosynthesis of secondary metabolites (map01110)
  Microbial metabolism in diverse environments (map01120)

Orthologs:
  phosphoserine phosphatase (serB, PSPH, K01079): human PSPH; budding yeast SER2; Arabidopsis PSP; E. coli serB
  phosphoserine / homoserine phosphotransferase (thrH, K02203)
  phosphoserine phosphatase (ysaA, K25528)
  putative phosphoserine phosphatase / 1-acylglycerol-3-phosphate O-acyltransferase (serB-plsC, K15781)
  phosphoserine phosphatase RsbU/P (rsbU_P, K07315)
  phosphoserine phosphatase RsbX (rsbX, K05518)
  phosphoserine phosphatase (psp, K22305)

History:
  EC 3.1.3.3 created 1961

References:
  BORKENHAGEN LF and KENNEDY EP. The enzymatic exchange of L-serine with O-phospho-L-serine catalyzed by a specific phosphatase. J Biol Chem 234:849-53 (1959) PMID:13654276
  Byrne WL. Glucose-6-phosphatase and phosphoserine phosphatase. In: Boyer PD, Lardy H, Myrback K (eds). The Enzymes. 2nd ed. Vol. 5. New York: Academic Press; 1961. p. 73-78.
  NEUHAUS FC and BYRNE WL. Metabolism of phosphoserine. II. Purification and properties of O-phosphoserine phosphatase. J Biol Chem 234:113-21 (1959) PMID:13610904
